Pathway figure: ER stress-induced inflammation in macrophages and ECs
Paper: Role of Endoplasmic Reticulum Stress in Atherosclerosis and Its Potential as a Therapeutic Target. Shengjie Yang, et al. Oxid Med Cell Longev. 2020;2020:9270107. PMC7499294, F2
Automatic matches of the figure's words to Homo sapiens gene names (unchecked): ATF6, TRAF2, EIF2A, ATF4, TXNIP, NLRP3

Caption: ER stress-induced inflammation in macrophages and ECs. Under ER stress conditions in macrophages and ECs, the three ER stress sensors, PERK, IRE1, and ATF6, can all activate the NF-κB pathway and induce specific inflammatory responses. In addition, IRE1 induces the elevation of TXNIP, thereby activating the NLRP3 inflammasome, which in turn promotes caspase-1 activation and IL-1β and IL-18 secretion and an inflammatory response. RIP1 may be involved in this activation process. Under ER stress, increased calcium release leads to increased intracellular production of ROS, which is partly attenuated by the PERK-mediated transcription factor Nrf2 antioxidant program, but increased ROS levels may still lead to inflammation, contribute to NLRP3 activation to some extent, and promote ER dysfunction. XBP1s and ATF4 induce the production of inflammatory cytokines IL-8, IL-6, MCP1, and TNF-α. These all lead to inflammation and are involved in the development of atherosclerosis. ERO1: endoplasmic reticulum oxidoreductin 1; IP3R1: inositol 1,4,5-trisphosphate receptor type 1; Nrf2: nuclear factor erythroid 2-related factor-2; ROS: reactive oxygen species; MCP1: monocyte chemoattractant protein 1; TRAF2: tumor necrosis factor receptor-associated factor-2; ASK1: apoptosis signal-regulating kinase 1; JNK: c-Jun N-terminal kinase; IκB: inhibitor of nuclear factor-κB; IKK: IκB kinase; NF-κB: nuclear factor-κB; RIP1: kinase receptor-interacting protein 1; TXNIP: thioredoxin-interacting protein.
